Organism: Homo sapiens
Category: Metabolite Pathway / Drug Action

## Reactions
1. Adenosine triphosphate => Adenosine monophosphate + Pyrophosphate

## Regulation
Inhibition (-): Demeclocycline inhibits Bacterial Ribosome; Bacterial Ribosome (rplS) [Cytoplasm]; Demeclocycline [Cytoplasm]

## Linked pathways
Demeclocycline inhibits Bacterial Ribosome

## Proteins
Bacterial Ribosome (rplS, P0A7K6)

## Metabolites
Adenosine monophosphate; Adenosine triphosphate; Demeclocycline; Pyrophosphate

## Description
Demeclocycline is a tetracycline antibiotic that inhibits bacterial cell growth by inhibiting translation. It is lipophilic and can easily pass through cell membranes or passively diffuse through porin channels in bacterial membranes. Demeclocycline is bacteriostatic; it impairs bacterial growth but does not kill bacterial directly. Demeclocycline reversibly binds to the bacterial 30S and to a lesser extent the 50S ribosomal subunits. Binding prevents the amino-acyl tRNA from binding to the A site of the ribosome complex, which subsequently impairs protein synthesis. Demeclocycline may be used against susceptible strains of Rickettsiae (e.g. Rocky Mountain spotted fever, typhus fever, Q fever, rickettsial pox and Brill-Zinsser disease), Chlamydiae (psittacosis, lymphogranuloma venereum, uncomplicated sexually transmitted infections), Mycoplasma pneumoniae (PPLO, Eaton agent), Borrelia burgdorferi (Lyme disease), and some uncommon gram-negative infections caused by Brucella sp., Bartonella sp., Calymmatobacterium granulomatis, Vibrio cholera.

Pathway: Demeclocycline Action Pathway (SMP0000290, PW000358)